iSSON_1240: Tyrosine metabolism
Organism: Shigella sonnei Ss046
1 reaction and 1 gene.

- 2-Oxohept-3-ene-1,7-dioate + H2O → 2,4-Dihydroxyhept-2-enedioate in the cytosol. 2-oxo-hept-3-ene-1,7-dioate hydratase (EC 4.2.1.-), encoded by hpaH [SSON_4495].